Chlorpyrifos
Bos taurus, Comparative Toxicogenomics Database, MeSH D004390

Chlorpyrifos binds to protein:
- ALB (PMID 21604782)

Chlorpyrifos results in decreased activity of protein:
- CA2 (PMID 22561108)

Chlorpyrifos affects the methylation of promoter:
- XIST (PMID 30365181)

Effects on cell and tissue processes:
- Chlorpyrifos results in decreased cholinesterase activity, in Blood (PMID 94259)
- Chlorpyrifos results in increased DNA catabolic process, endonucleolytic, in Spermatozoa (PMID 30365181)
- Chlorpyrifos results in increased negative regulation of chromatin organization, in Spermatozoa (PMID 30365181)
- Chlorpyrifos results in increased negative regulation of fertilization, in Spermatozoa (PMID 30365181)
- Chlorpyrifos results in increased negative regulation of flagellated sperm motility, in Spermatozoa (PMID 30365181)
